Curated chemical-gene interactions, Comparative Toxicogenomics Database
Organism: Rattus norvegicus

Interactions in context:
- the compound inhibits the reaction [Aldicarb results in increased expression of AGER mRNA] (PMID 39889879)
- the compound inhibits the reaction [Aldicarb results in increased expression of BAX protein] (PMID 39889879)
- the compound inhibits the reaction [Aldicarb results in decreased expression of BCL2 protein] (PMID 39889879)
- the compound inhibits the reaction [Aldicarb results in increased expression of CASP3 protein] (PMID 39889879)
- the compound inhibits the reaction [Aldicarb results in increased expression of CASP9 protein] (PMID 39889879)
- the compound inhibits the reaction [Aldicarb results in decreased activity of CAT protein] (PMID 39889879)
- the compound inhibits the reaction [Aldicarb results in increased expression of CCL2 mRNA] (PMID 39889879)
- the compound inhibits the reaction [Aldicarb results in increased expression of CST3 protein] (PMID 39889879)
- the compound inhibits the reaction [Aldicarb results in decreased activity of GSR protein] (PMID 39889879)
- the compound inhibits the reaction [Aldicarb results in increased expression of HAVCR1 protein] (PMID 39889879)
- the compound inhibits the reaction [Aldicarb results in increased expression of HMGB1 mRNA] (PMID 39889879)
- the compound inhibits the reaction [Aldicarb results in decreased activity of HMOX1 protein] (PMID 39889879)
- the compound inhibits the reaction [Aldicarb results in increased expression of IL1B mRNA] (PMID 39889879)
- the compound inhibits the reaction [Aldicarb results in increased expression of IL6 mRNA] (PMID 39889879)
- the compound inhibits the reaction [Aldicarb results in increased expression of MYD88 mRNA] (PMID 39889879)
- the compound inhibits the reaction [Aldicarb results in increased expression of PTGS2 mRNA] (PMID 39889879)
- the compound inhibits the reaction [Aldicarb results in increased expression of RELA mRNA] (PMID 39889879)
- the compound inhibits the reaction [Particulate Matter results in decreased expression of RGS2 protein] (PMID 38777097)
- the compound inhibits the reaction [Particulate Matter results in increased expression of TLR2 mRNA] (PMID 38777097)
- the compound inhibits the reaction [Aldicarb results in increased expression of TLR4 mRNA] (PMID 39889879)
- the compound inhibits the reaction [Particulate Matter results in increased expression of TLR4 mRNA] (PMID 38777097)
- the compound inhibits the reaction [Aldicarb results in increased expression of TNF mRNA] (PMID 39889879)

Effects on cell and tissue processes:
- the compound inhibits the reaction [[Aldicarb results in decreased catalase activity] which results in decreased activity of CAT protein], in Kidney (PMID 39889879)
- the compound inhibits the reaction [[Aldicarb results in decreased glutathione-disulfide reductase (NADPH) activity] which results in decreased activity of GSR protein], in Kidney (PMID 39889879)
- the compound inhibits the reaction [Aldicarb results in decreased glutathione peroxidase activity], in Kidney (PMID 39889879)
- the compound inhibits the reaction [[Aldicarb results in decreased heme oxygenase (decyclizing) activity] which results in decreased activity of HMOX1 protein], in Kidney (PMID 39889879)
- the compound inhibits the reaction [Aldicarb results in decreased superoxide dismutase activity], in Kidney (PMID 39889879)

Compound: robinin (MeSH C005183)
